EC 3.1.3.46: fructose-2,6-bisphosphate 2-phosphatase

Other names: fructose-2,6-bisphosphatase
Class: Hydrolases (EC 3.-.-.-) > Acting on ester bonds (EC 3.1.-.-) > Phosphoric monoester hydrolases (EC 3.1.3.-)
Reaction catalysed:
- beta-D-fructose 2,6-bisphosphate + H2O = beta-D-fructose 6-phosphate + phosphate
Rhea reactions: beta-D-fructose 2,6-bisphosphate + H2O = beta-D-fructose 6-phosphate + phosphate (RHEA:17289)
Comments:
- The enzyme copurifies with EC 2.7.1.105 (cf. EC 3.1.3.54).

Swiss-Prot proteins (32 in 15 organisms):
- Aquarana catesbeiana (American bullfrog) (Rana catesbeiana): Q91309
- Arabidopsis thaliana (Mouse-ear cress): FKFBP (Q9MB58)
- Bos taurus (Bovine): PFKFB1 (P49872), PFKFB2 (P26285), PFKFB3 (Q28901), TIGAR (Q1JQA7)
- Caenorhabditis elegans: pfkb-1.2 (Q21122)
- Danio rerio (Zebrafish) (Brachydanio rerio): tigara (Q29RA5), tigarb (Q7ZVE3)
- Gallus gallus (Chicken): Q91348
- Homo sapiens (Human): PFKFB1 (P16118), PFKFB2 (O60825), PFKFB3 (Q16875), PFKFB4 (Q16877), TIGAR (Q9NQ88)
- Macaca fascicularis (Crab-eating macaque) (Cynomolgus monkey): PFKFB4 (Q4R8B6)
- Mus musculus (Mouse): Pfkfb1 (P70266), Pfkfb2 (P70265), Pfkfb4 (Q6DTY7), Tigar (Q8BZA9)
- Pongo abelii (Sumatran orangutan) (Pongo pygmaeus abelii): PFKFB2 (Q5NVT1), PFKFB3 (Q5R9C1)
- Rattus norvegicus (Rat): Pfkfb1 (P07953), Pfkfb2 (Q9JJH5), Pfkfb3 (O35552), Pfkfb4 (P25114)
- Saccharomyces cerevisiae (strain ATCC 204508 / S288c) (Baker's yeast): FBP26 (P32604), YLR345W (Q06137)
- Schizosaccharomyces pombe (strain 972 / ATCC 24843) (Fission yeast): SPAC144.17c (Q9UTK9), SPAC732.02c (Q9URZ7)
- Xenopus laevis (African clawed frog): tigar (Q4V7R0)
- Xenopus tropicalis (Western clawed frog) (Silurana tropicalis): tigar (B1WAX6)
